A KEGG ortholog group

Reactions catalysed:
- NAD+ + H2O <=> Nicotinamide + ADP-ribose (R00102)

Pathways:
- Nicotinate and nicotinamide metabolism (map00760)
- Metabolic pathways (map01100)

Functional classification:
- Enzymes > 3. Hydrolases > 3.2  Glycosylases > 3.2.2  Hydrolysing N-glycosyl compounds > 3.2.2.6  ADP-ribosyl cyclase/cyclic ADP-ribose hydrolase

Name of this ortholog: NAD(+) hydrolase SARM1
KEGG ortholog K27536
Symbol: SARM1, SAMD2
EC: 3.2.2.6

Genes in model organisms:
- Homo sapiens (human): SARM1
- Mus musculus (house mouse): Sarm1
- Drosophila melanogaster (fruit fly): Sarm
- Caenorhabditis elegans (nematode): tir-1
- Rattus norvegicus (rat): Sarm1
- Danio rerio (zebrafish): sarm1

Cross-references:
- GO: 0050135 0003953 0061809

References:
- Essuman K et al. The SARM1 Toll/Interleukin-1 Receptor Domain Possesses Intrinsic NAD(+) Cleavage Activity that Promotes Pathological Axonal Degeneration. Neuron 93:1334-1343.e5 (2017) doi:10.1016/j.neuron.2017.02.022
